Possible Homo sapiens genes, matched automatically to the figure's text: FST, SMAD6, SMAD1, SMAD2, SMAD5, SMAD3, SMAD4

Caption: Schematic of the changes in soleus muscle gene expression within the TGFβ and BMP pathways, with SCI (a) and acute response to treadmill training (b). Panel (a) shows the combined changes observed on day 3 and 8 after SCI, where several Smads (Smads 3, 4, and 1/5) and Fst gene expression was increased compared to control in parallel with muscle atrophy. Panel (b) summarizes the changes observed 8 days after SCI after 3 sessions of treadmill training compared to untrained animals. The changes in Smad3 and Fst were reversed, and Bmpr2 expression was increased, suggesting a role for the BMP pathway in the initiation of muscle mass recovery process observed with treadmill training.
Paper: Transcriptional Pathways Associated with Skeletal Muscle Changes after Spinal Cord Injury and Treadmill Locomotor Training. Celine Baligand, et al. Biomed Res Int. 2015;2015:387090. PMC4561307, Figure 8
Pathway figure: The changes in soleus muscle gene expression within the TGFB and BMP pathways, with SCI (a) and acute response to treadmill training (b)
